Reaction: H+ + NADPH + 2-Carboxybenzaldehyde <-> NADP+ + 2-(Hydroxymethyl)benzoic acid (SABIO-RK)

Homo sapiens: alcohol dehydrogenase (NADP+) (EC 1.1.1.2).
  2-Carboxybenzaldehyde + NADPH + H+ => NADP+ + 2-(Hydroxymethyl)benzoic acid; rate law Michaelis-Menten; recombinant; pH 7, 25 °C; Km(2-Carboxybenzaldehyde) 1.7e-05 ± 1e-06 M, concentration(NADPH) 0.0002 M, kcat/Km(NADPH) 9.667e+04 M^-1 s^-1, kcat 1.583 ± 0.1 s^-1
Homo sapiens: Succinic semialdehyde reductase (EC 1.1.1.n11).
  H+ + NADPH + 2-Carboxybenzaldehyde => 2-(Hydroxymethyl)benzoic acid + NADP+; rate law Michaelis-Menten; recombinant; pH 6.7, 25 °C; Km(2-Carboxybenzaldehyde) 2.02e-05 ± 1.2e-06 M, kcat 1.683 ± 0.08333 s^-1, kcat/Km(2-Carboxybenzaldehyde) 0.085 ± 1.667e+04 M^-1 s^-1, concentration(2-Carboxybenzaldehyde) 2e-06 to 0.0002 M, concentration(NADPH) 0.0002 M
Homo sapiens: Succinic semialdehyde reductase (EC 1.1.1.n11), AKR7A2 (O43488). Source: Characterisation of a novel mouse liver aldo-keto reductase AKR7A5 (PMID 12123834).
  2-Carboxybenzaldehyde + H+ + NADPH => NADP+ + 2-(Hydroxymethyl)benzoic acid; tissue liver
  values for wildtype, pH 6.6, 25.0 °C: kcat/Km(2-Carboxybenzaldehyde) 1.9e+05 M^-1 s^-1
Mus musculus: Succinic semialdehyde reductase (EC 1.1.1.n11), Akr7a2 (Q8CG76). Source: Characterisation of a novel mouse liver aldo-keto reductase AKR7A5 (PMID 12123834).
  NADPH + H+ + 2-Carboxybenzaldehyde => 2-(Hydroxymethyl)benzoic acid + NADP+; tissue liver; rate law Michaelis-Menten; recombinant; pH 6.6, 25 °C; Km(2-Carboxybenzaldehyde) 1.6e-05 ± 3e-06 M, kcat/Km(2-Carboxybenzaldehyde) 8.1e+04 M^-1 s^-1, kcat 1.3 ± 0.2833 s^-1, concentration(unknown compound) 0.01 mg/ml, concentration(2-Carboxybenzaldehyde) 8e-06 to 9.6e-05 M, concentration(NADPH) 0.0002 M
Rattus norvegicus: Oxidoreductases (EC 1).
  NADPH + 2-Carboxybenzaldehyde + H+ => 2-(Hydroxymethyl)benzoic acid + NADP+; rate law Michaelis-Menten; recombinant; pH 6.7, 25 °C; concentration(NADPH) 0.0002 M, kcat 1.233 ± 0.06667 s^-1, kcat/Km(2-Carboxybenzaldehyde) 0.1617 ± 1.667e+05 M^-1 s^-1, concentration(2-Carboxybenzaldehyde) 8e-08 to 8e-06 M, Km(2-Carboxybenzaldehyde) 7.6e-07 ± 3e-07 M
Rattus norvegicus: With NAD(+) or NADP(+) as acceptor (EC 1.1.1), Akr7a3 (P38918). Source: Novel homodimeric and heterodimeric rat gamma-hydroxybutyrate synthases that associate with the Golgi apparatus define a distinct subclass of aldo-keto reductase 7 family proteins (PMID 12071861).
  2-Carboxybenzaldehyde + H+ + NADPH => NADP+ + 2-(Hydroxymethyl)benzoic acid; tissue liver; rate law Michaelis-Menten; pH 7, 25 °C; concentration(2-Carboxybenzaldehyde) 0 to 0.001 M, kcat/Km(2-Carboxybenzaldehyde) 3.817e+06 M^-1 s^-1, Km(2-Carboxybenzaldehyde) 7e-07 ± 2e-07 M, kcat 2.747 ± 0.2533 s^-1, concentration(NADPH) 0.0002 M
  2-Carboxybenzaldehyde + NADPH + H+ => NADP+ + 2-(Hydroxymethyl)benzoic acid; tissue liver; rate law Michaelis-Menten; pH 7, 25 °C; Km(NADPH) 1.66e-06 ± 1.9e-07 M, concentration(2-Carboxybenzaldehyde) 0.001 M, kcat/Km(NADPH) 1.21e+06 M^-1 s^-1, kcat 2.003 ± 0.175 s^-1, concentration(NADPH) 0 to 0.0002 M
Rattus norvegicus: With NAD(+) or NADP(+) as acceptor (EC 1.1.1), Akr7a3 (P38918), Akr7a2 (Q8CG45), Akr7a3 (P38918). Source: Novel homodimeric and heterodimeric rat gamma-hydroxybutyrate synthases that associate with the Golgi apparatus define a distinct subclass of aldo-keto reductase 7 family proteins (PMID 12071861).
  NADPH + H+ + 2-Carboxybenzaldehyde => 2-(Hydroxymethyl)benzoic acid + NADP+; tissue liver; rate law Michaelis-Menten; pH 7, 25 °C; concentration(NADPH) 0.0002 M, concentration(2-Carboxybenzaldehyde) 0 to 0.001 M, kcat/Km(2-Carboxybenzaldehyde) 1.658e+06 M^-1 s^-1, Km(2-Carboxybenzaldehyde) 5e-07 ± 1e-07 M, kcat 0.7133 ± 0.05 s^-1
Rattus norvegicus: With NAD(+) or NADP(+) as acceptor (EC 1.1.1), Akr7a3 (P38918), Akr7a2 (Q8CG45), Akr7a2 (Q8CG45). Source: Novel homodimeric and heterodimeric rat gamma-hydroxybutyrate synthases that associate with the Golgi apparatus define a distinct subclass of aldo-keto reductase 7 family proteins (PMID 12071861).
  NADPH + H+ + 2-Carboxybenzaldehyde => NADP+ + 2-(Hydroxymethyl)benzoic acid; tissue liver; rate law Michaelis-Menten; pH 7, 25 °C; concentration(NADPH) 0 to 0.0002 M, kcat 1.547 ± 0.06333 s^-1, kcat/Km(NADPH) 8.783e+05 M^-1 s^-1, concentration(2-Carboxybenzaldehyde) 0.001 M, Km(NADPH) 1.76e-06 ± 2.1e-07 M
Rattus norvegicus: With NAD(+) or NADP(+) as acceptor (EC 1.1.1), Akr7a2 (Q8CG45). Source: Novel homodimeric and heterodimeric rat gamma-hydroxybutyrate synthases that associate with the Golgi apparatus define a distinct subclass of aldo-keto reductase 7 family proteins (PMID 12071861).
  H+ + NADPH + 2-Carboxybenzaldehyde => NADP+ + 2-(Hydroxymethyl)benzoic acid; tissue liver; rate law Michaelis-Menten; pH 7, 25 °C; kcat/Km(2-Carboxybenzaldehyde) 1.417e+05 M^-1 s^-1, concentration(NADPH) 0.0002 M, Km(2-Carboxybenzaldehyde) 9.7e-06 ± 2e-07 M, concentration(2-Carboxybenzaldehyde) 0 to 0.001 M, kcat 1.372 ± 0.015 s^-1
  H+ + 2-Carboxybenzaldehyde + NADPH => 2-(Hydroxymethyl)benzoic acid + NADP+; tissue liver; rate law Michaelis-Menten; pH 7, 25 °C; concentration(NADPH) 0 to 0.0002 M, kcat 1.425 ± 0.1367 s^-1, kcat/Km(NADPH) 9.767e+05 M^-1 s^-1, Km(NADPH) 1.46e-06 ± 1.2e-07 M, concentration(2-Carboxybenzaldehyde) 0.001 M
Rattus norvegicus: Succinic semialdehyde reductase (EC 1.1.1.n11), Akr7a3 (P38918). Source: Characterisation of a novel mouse liver aldo-keto reductase AKR7A5 (PMID 12123834).
  H+ + 2-Carboxybenzaldehyde + NADPH => 2-(Hydroxymethyl)benzoic acid + NADP+; tissue liver; concentration(Enzyme) 0.01 mg/ml, concentration(NADPH) 0.0002 M, kcat/Km(2-Carboxybenzaldehyde) 2.35e+05 M^-1 s^-1